Caption: Synthetic Pathway for Compounds 7a–e, 8a, b and 9a–f.
Paper: Synthesis and Antimicrobial Activity of New 5-(2-Thienyl)-1,2,4-triazoles and 5-(2-Thienyl)-1,3,4-oxadiazoles and Related Derivatives. Mohamed A. Al-Omar. Molecules. 2010 Jan;15(1):502-514. PMC6257108, S2
Pathway figure: Synthetic Pathway for Compounds 7a–e, 8a, b and 9a–f
